Schema of the possible roles of Trp-His on CaMK II-mediated VDCC phosphorylation in VSMCs
The anti-atherosclerotic di-peptide, Trp-His, inhibits the phosphorylation of voltage-dependent L-type Ca2+ channels in rat vascular smooth muscle cells. Yutaro Kobayashi, et al. FEBS Open Bio. 2012;2:83-88. PMC3642122, F5

Schema of the possible roles of Trp-His on CaMK II-mediated VDCC phosphorylation in VSMCs. We demonstrated that Trp-His inhibited the Ang II-induced activation of CaMK II and inhibited Ang II-induced phosphorylation of VDCCs. Considering that CaMK II is involved in the phosphorylation of VDCCs followed by the facilitation of Ca2+ influx via VDCCs, these data suggest that Trp-His plays a potential role in the regulation of [Ca2+]i by its blockade of the CaMK II-VDCC phosphorylation pathway. The potential of Trp-His to act on the Ca2+-CaM/CaMK II signaling pathways remains unclear, and further investigations are currently in progress.
